Homoserine
Sus scrofa, Comparative Toxicogenomics Database, MeSH D006714

Effects on cell and tissue processes:
- [deoxynivalenol affects amino acid metabolic process] which affects the abundance of Homoserine, in Jejunum, Enterocytes, Cell Line (PMID 37257635)
